# hsa-miR-6765-3p

Organism: Homo sapiens
Source: miRTarBase
Content: experimentally tested microRNA to target interactions; genes are those of the organism named

Weak evidence from HITS-CLIP, PMID 19536157 (13):
- COQ7 (coenzyme Q7, hydroxylase)
- C1GALT1C1 (C1GALT1 specific chaperone 1)
- ZCCHC24 (zinc finger CCHC-type containing 24)
- SPN (sialophorin)
- CPLX2 (complexin 2)
- SCAMP2 (secretory carrier membrane protein 2)
- STPG1 (sperm tail PG-rich repeat containing 1)
- INSIG2 (insulin induced gene 2)
- PDE6B (phosphodiesterase 6B)
- GRAP2 (GRB2 related adaptor protein 2)
- FAM174C (family with sequence similarity 174 member C)
- ZNF71 (zinc finger protein 71)
- URM1 (ubiquitin related modifier 1)

Weak evidence from HITS-CLIP, PMID 23313552 (31):
CHRNB1, CIAO2A, ALDH1B1, RPP38-DT, MICOS10, MICA, KIAA1328, ELP3, LYRM7, NEK4, SIKE1, SLC2A11, SLCO3A1, MMP17, GGA2, PLGLB2, SSR2, MRPL10, HSPA6, C21orf58, NQO2, ZNF460, UQCR11, ATXN3, ZNF708,
ZNF264, NPR1, CTSS, FYTTD1, PLGLB1, MRNIP

Weak evidence from HITS-CLIP, PMID 23824327 (27):
LINC00598, C10orf67, FFAR4, CLIC5, FBXO44, ZNF519, ZNF274, SSR1, C14orf180, DNAH9, RORA, CEP89, UST, CXCL12, RPS6, NTMT1, SFR1, ZNF891, LNPK, PHLDA3, KLHL26, ABHD13, NMNAT1, SRSF2, ZNF783,
ERGIC1, CHMP1B

Weak evidence from HITS-CLIP, PMID 27418678 (3):
- STK4 (serine/threonine kinase 4)
- PHETA1 (PH domain containing endocytic trafficking adaptor 1)
- RAB3IP (RAB3A interacting protein)

Weak evidence from HITS-CLIP, PMID 28735896 (1):
SEC14L6

Weak evidence from PAR-CLIP, PMID 20371350 (8):
SEC14L5, DCTN6, LCOR, AOC3, GTPBP3, ZBTB43, RBPJ, RCC2

Weak evidence from PAR-CLIP, PMID 21572407 (1):
BACH1

Weak evidence from PAR-CLIP, PMID 22012620 (1):
CCND2

Weak evidence from PAR-CLIP, PMID 22100165 (2):
- ABHD15 (abhydrolase domain containing 15)
- MAPK9 (mitogen-activated protein kinase 9)

Weak evidence from PAR-CLIP, PMID 22291592 (3):
- RALY (RALY heterogeneous nuclear ribonucleoprotein)
- TXNRD2 (thioredoxin reductase 2)
- ZBTB40 (zinc finger and BTB domain containing 40)

Weak evidence from PAR-CLIP, PMID 23446348 (16):
- ZCCHC8 (zinc finger CCHC-type containing 8)
- PNPLA3 (patatin like domain 3, 1-acylglycerol-3-phosphate O-acyltransferase)
- SCO1 (synthesis of cytochrome C oxidase 1)
- IFT38 (intraflagellar transport 38)
- HOXB6 (homeobox B6)
- NKAP (NFKB activating protein)
- PTP4A2 (protein tyrosine phosphatase 4A2)
- CEP78 (centrosomal protein 78)
- MSANTD4 (Myb/SANT DNA binding domain containing 4 with coiled-coils)
- USP46 (ubiquitin specific peptidase 46)
- CCDC86 (coiled-coil domain containing 86)
- CASP10 (caspase 10)
- PHAX (phosphorylated adaptor for RNA export)
- SPCS1 (signal peptidase complex subunit 1)
- BIRC5 (baculoviral IAP repeat containing 5)
- CRK (CRK proto-oncogene, adaptor protein)

Weak evidence from PAR-CLIP, PMID 23592263 (6):
BAK1, H2AC12, MKNK2, PDK3, TTLL1, VMA22

Weak evidence from PAR-CLIP, PMID 23708386 (1):
- PADI3 (peptidyl arginine deiminase 3)

Weak evidence from PAR-CLIP, PMID 26701625 (8):
UGGT1 EIF4G1 VPS37B CDKN1A LDLR CSNK1D KCNC4 CLEC17A

Weak evidence from PAR-CLIP, PMID 27292025 (15):
ZNF490, PLEKHG3, MTPAP, CLPB, C7, FAM151B, GON7, CGNL1, CCPG1, CCNT1, TMEM169, PIK3CD, ABCG4, TMT1A, MYOM2
